MNXR156542: Lipopolysaccharide with a long O-antigenconsisting of 15 repeat unitsgroup O:51 export

Reaction: Extracellular lipopolysaccharide group O:51 with a long O antigen polysaccharide (MNXM1092156) [side 1] = Extracellular lipopolysaccharide group O:51 with a long O antigen polysaccharide (MNXM1092156) [side 2]
Mass and charge balanced. Transport between compartments.
Compounds:
- Extracellular lipopolysaccharide group O:51 with a long O antigen polysaccharide (MNXM1092156; biggM:LPS51__L)

The same reaction in each source database:
- BiGG EX_LPS51__L_e (Lipopolysaccharide with a long O-antigenconsisting of 15 repeat unitsgroup O:51 export): Extracellular lipopolysaccharide group O:51 with a long O antigen polysaccharide [model boundary] = Extracellular lipopolysaccharide group O:51 with a long O antigen polysaccharide [extracellular]
- BiGG LPS51TL (Lipopolysaccharide with long O-antigen consisting of 25 repeat units group O:51 lpt translocase via ATP binding cassette): Extracellular lipopolysaccharide group O:51 with a long O antigen polysaccharide [extracellular] = Extracellular lipopolysaccharide group O:51 with a long O antigen polysaccharide [periplasm]
